MNXR163083: Metabolism (Formation/Degradation) of TrpPhe

Reaction: L-tryptophan + L-phenylalanine = Tryptophanyl-Phenylalanine + H2O
Mass and charge balanced.
Compounds:
- L-tryptophan (MNXM741553; chebi:57912), C11H12N2O2, charge 0, SMILES [NH3+][C@@H](CC1=CNC2=C1C=CC=C2)C(=O)[O-]
- L-phenylalanine (MNXM741664; chebi:58095), C9H11NO2, charge 0, SMILES [NH3+][C@@H](CC1=CC=CC=C1)C(=O)[O-]
- Tryptophanyl-Phenylalanine (MNXM744944; biggM:trpphe), C20H21N3O3, charge 0, SMILES N[C@H](CC1=CNC2=C1C=CC=C2)C(=O)N[C@@H](CC1=CC=CC=C1)C(=O)O
- H2O (WATER; mnx:WATER), H2O, charge 0, SMILES [H]O[H]

The same reaction in each source database:
- BiGG TRPPHEr (Metabolism (Formation/Degradation) of TrpPhe): L-Phenylalanine + L-Tryptophan = H2O H2O + Tryptophanyl-Phenylalanine
- VMH TRPPHEr: Water + Tryptophanyl-Phenylalanine => L-tryptophan + L-phenylalanine
